Pathway figure: Detoxification of ammonia in the urea cycle and production of ornithine
Paper: PMC5966718
Candidate Homo sapiens genes, from OCR of the figure and alias matching: ASL, OTC, OAT
